Drug resistance in ERBB2 TMD/JMD mutants

Organism: Homo sapiens
Source: Reactome R-HSA-9665737

Parent pathway: Signaling by ERBB2 in Cancer

With respect to pertuzumab, a therapeutic antibody that block ligand-driven heterodimerization of ERBB2, ERBB2 R678Q is sensitive to pertuzumab, while ERBB2 V659E, ERBB2 G660D, ERBB2 G660R and probably ERBB2 Q709L are resistant (Pahuja et al. 2018).
References, PMID: 30449325

Steps:

Step 1. ERBB2 TMD/JMD mutants do not bind pertuzumab
ERBB2 V659E, ERBB2 G660D, ERBB2 G660R and probably ERBB2 Q709L are resistant to therapeutic antibody pertuzumab (Pahuja et al. 2018).
Failed reaction: it does not take place, and no products form. Normal inputs: pertuzumab (5046) [extracellular region] + ERBB2 TMD/JMD mutants (pertuzumab resistant):ERBIN:HSP90:CDC37 [plasma membrane]
Where:
  ERBB2 TMD/JMD mutants (pertuzumab resistant):ERBIN:HSP90:CDC37 = complex of HSP90, CDC37 homodimer, ERBIN, ERBB2 TMD/JMD mutants (pertuzumab resistant)
  HSP90 = complex of 2 HSP90AA1(2-732)
  CDC37 homodimer = complex of 2 CDC37
  ERBB2 TMD/JMD mutants (pertuzumab resistant) = any of ERBB2 V659E, ERBB2 G660D, ERBB2 G660R, ERBB2 Q709L
References, PMID: 30449325

Members (5): 5046, CDC37, ERBB2, ERBIN, HSP90AA1